TMEM37: innate immunity interactions
Curated in InnateDB. Organism: Homo sapiens.

- VDR physically associates with TMEM37 gene (physical association; TMEM37 DNA). chromatin immunoprecipitation assay, monocyte, peripheral blood, PMID 24185200